Organism: Homo sapiens
Source: DisGeNet, disease

Members (5):
KCNE1, KCNQ1, KCNQ4, OGG1, TAOK1

Category: Noise-induced hearing loss